Equation: 2-methoxy-4-vinylphenol + O2 = vanillin + formaldehyde
Left side:
- 2-methoxy-4-vinylphenol: CHEBI:42438; formula C9H10O2, charge 0; SMILES C=Cc1ccc(O)c(OC)c1
- O2 [dioxygen]: CHEBI:15379; formula O2, charge 0; SMILES O=O
Right side:
- vanillin: CHEBI:18346; formula C8H8O3, charge 0; SMILES COc1cc(C=O)ccc1O
- formaldehyde: CHEBI:16842; formula CH2O, charge 0; SMILES C=O
Reaction SMILES (left to right): C=CC1=CC(OC)=C(O)C=C1.O=O>>[H]C(=O)C1=CC(OC)=C(O)C=C1.[H]C([H])=O
Status: approved, chemically balanced.

Enzymes curated in Swiss-Prot (1 proteins, 1 organisms):
- Thermothelomyces thermophilus (strain ATCC 42464 / BCRC 31852 / DSM 1799) (Sporotrichum thermophile): MYCTH_2309496 (G2QIL8; physiological direction left-to-right; experimental; PMID:30376327)

Literature: PMID:25164030, PMID:30376327

Enzyme classification: EC 1.13.11.94, 4-vinylguaiacol dioxygenase
Cross-references: MetaCyc RXN-24385; KEGG R13379
Rhea entry RHEA:80559.
